FAM3C: pathway-derived functional interactions
Reactome functional interaction network. Organism: Homo sapiens.

- FAM3C is acted on by [expression control] CTCF.